Organism: Streptococcus pneumoniae (strain Taiwan19F-14)

Sub-pathway: (S)-tetrahydrodipicolinate from L-aspartate
Step 3 of 4: 4-hydroxy-tetrahydrodipicolinate synthase, gene dapA (SPT_1068), UniProt C1CRD6, EC 4.3.3.7
  L-aspartate 4-semialdehyde + pyruvate = (2S,4S)-4-hydroxy-2,3,4,5-tetrahydrodipicolinate + H2O + H(+) [RHEA:34171]
  Location: Cytoplasm
  Evidence for the pathway: by sequence model
Step 4 of 4: 4-hydroxy-tetrahydrodipicolinate reductase, gene dapB (SPT_1497), UniProt C1CSH7, EC 1.17.1.8
  (S)-2,3,4,5-tetrahydrodipicolinate + NAD(+) + H2O = (2S,4S)-4-hydroxy-2,3,4,5-tetrahydrodipicolinate + NADH + H(+) [RHEA:35323]
  (S)-2,3,4,5-tetrahydrodipicolinate + NADP(+) + H2O = (2S,4S)-4-hydroxy-2,3,4,5-tetrahydrodipicolinate + NADPH + H(+) [RHEA:35331]
  Location: Cytoplasm
  Function: Catalyzes the conversion of 4-hydroxy-tetrahydrodipicolinate (HTPA) to tetrahydrodipicolinate.
  Evidence for the pathway: by sequence model

Sub-pathway: LL-2,6-diaminopimelate from (S)-tetrahydrodipicolinate (acetylase route)
Step 1 of 3: 2,3,4,5-tetrahydropyridine-2,6-dicarboxylate N-acetyltransferase, gene dapH (SPT_2106), UniProt C1CU00, EC 2.3.1.89
  (S)-2,3,4,5-tetrahydrodipicolinate + acetyl-CoA + H2O = L-2-acetamido-6-oxoheptanedioate + CoA [RHEA:13085]
  Function: Catalyzes the transfer of an acetyl group from acetyl-CoA to tetrahydrodipicolinate.
  Evidence for the pathway: by sequence model
Step 3 of 3: N-acetyldiaminopimelate deacetylase, gene SPT_2105, UniProt C1CTZ9, EC 3.5.1.47
  N-acetyl-(2S,6S)-2,6-diaminopimelate + H2O = (2S,6S)-2,6-diaminopimelate + acetate [RHEA:20405]
  Evidence for the pathway: by sequence model

Pathway: L-lysine biosynthesis via DAP pathway (amino-acid biosynthesis) in Streptococcus pneumoniae (strain Taiwan19F-14).
